Reaction: cyanide + 2-oxo-3-sulfanylpropanoate = thiocyanate + pyruvate
Mass and charge balanced.
Compounds:
- cyanide (MNXM1107738; chebi:17514), CN, charge -1, SMILES [C-]#N
- 2-oxo-3-sulfanylpropanoate (MNXM1214; chebi:57678), C3H3O3S, charge -1, SMILES O=C([O-])C(=O)CS
- thiocyanate (MNXM1363636; chebi:18022), CNS, charge -1, SMILES N#C[S-]
- pyruvate (MNXM23; chebi:15361), C3H3O3, charge -1, SMILES CC(=O)C(=O)[O-]

The same reaction in each source database:
- SABIO-RK: 3-Mercaptopyruvate + Cyanide = Pyruvate + Thiocyanate

Names: 3-mercaptopyruvate sulfurtransferase
EC numbers: 2.8.1.2 (3-mercaptopyruvate sulfurtransferase)
Source identifiers: SABIO-RK 2944
MetaNetX MNXR151713
